# ScrR regulon

Organism: Vibrio cholerae O1 biovar eltor str. N16961
Source: RegPrecise 3
Regulator type: Transcription factor
Regulation mode: repressor
Size: 4 genes in 4 operons
Method: comparative genomics reconstruction; positions are relative to the first gene's start codon

Regulated operons:
Operon scrA
  Site: TTTTGCAAACGTTCCCGAAA at -128 (score 6.2)
  scrA (VCA0653): PTS system, sucrose-specific IIB component (EC 2.7.1.69) / PTS system, sucrose-specific IIC component (EC 2.7.1.69)
Operon scrR
  Site: TTTCGGGAACGTTTGCAAAA at -192 (score 6.2)
  scrR (VCA0654): Sucrose operon repressor ScrR, LacI family
Operon scrB
  Site: AATTGAGAACGTTCCCGAAT at -39 (score 5.7)
  scrB (VCA0655): Sucrose-6-phosphate hydrolase (EC 3.2.1.26)
Operon scrK
  Site: AATAGGTAACGTTCCCGAAA at -117 (score 5.5)
  scrK (VCA0656): Fructokinase (EC 2.7.1.4)

Biological process: Sucrose utilization
Effector: Sucrose-6-phosphate
Regulator family: LacI
Regulator locus tag: VCA0654
Regulog: ScrR - Vibrionales
